A glycan

[Properties]
  Mass: 2276.1
  Composition: (GalNAc)2 (GlcNAc)6 (LFuc)1 (Man)3

Name of this glycan: (GalNAc)2 (GlcNAc)6 (LFuc)1 (Man)3
KEGG glycan G04221

[Cross-references]
  CCSD
  GlyTouCan: G13515ZY
  JCGGDB: JCGG-STR010787
